Pathway: Antifungal agents
KEGG reference pathway map07026
Class: Pathway map

Compounds:
* Azomycin (C14531)
* Sch 59884 (C14816)
* BMS 379224 (C14817)

References:
* David AW et al. Foye's Principles of Medicinal Chemistry (5th ed) Lippincott Williams & Wilkins (2002)
* Hardman JG et al. Goodman & Gilman's The Pharmacological Basis of Therapeutics (10th ed) McGraw-Hill (2001)
* Walter S. Drug Discovery: A History Wiley (2005)
* Petraitiene R et al. Efficacy, safety, and plasma pharmacokinetics of escalating dosages of intravenously administered ravuconazole lysine phosphoester for treatment of experimental pulmonary aspergillosis in persistently neutropenic rabbits. Antimicrob Agents Chemother 48:1188-96 (2004) doi:10.1128/AAC.48.4.1188-1196.2004
* Kim H et al. Simultaneous high-performance liquid chromatographic determination of SCH 59884 (phosphate ester prodrug of SCH 56592), SCH 207962 and SCH 56592 in dog plasma. J Pharm Biomed Anal 27:295-303 (2002) doi:10.1016/S0731-7085(01)00543-X
* Fromtling RA. Overview of medically important antifungal azole derivatives. Clin Microbiol Rev 1:187-217 (1988) PMID:3069196
* PubMed ids linked to this entry: 11682237, 15047519, 3069196
